Organism: Homo sapiens
Source: GPCRdb, functional category of intercellular communication
Parent category: receptor

Members (1):
- ADGRV1

Category: class b2 adhesion adhesion adgrv